Organism: Pseudoalteromonas atlantica T6c
Source: RegPrecise 3
Regulator type: Transcription factor
Regulation mode: repressor (activator)
Size: 11 genes in 3 operons
Method: comparative genomics reconstruction; positions are relative to the first gene's start codon

Regulated operons:
Operon argC-argB-argF-argG-argH-argA
  Sites: TTTAAATAATTATTCATT at -331 (score 5.1); TTTGCATAAATATATAAC at -310 (score 4.7)
  argC (Patl_0982): N-acetyl-gamma-glutamyl-phosphate reductase (EC 1.2.1.38)
  argB (Patl_0981): Acetylglutamate kinase (EC 2.7.2.8)
  argF (Patl_0980): Ornithine carbamoyltransferase (EC 2.1.3.3)
  argG (Patl_0979): Argininosuccinate synthase (EC 6.3.4.5)
  argH (Patl_0978): Argininosuccinate lyase (EC 4.3.2.1) / N-acetylglutamate synthase (EC 2.3.1.1)
  argA (Patl_0977): N-acetylglutamate synthase (EC 2.3.1.1)
Operon astC-astA-astD
  Sites: TGTAAATATTCATTCAAG at -253 (score 4.3); ATTAAATACTTATTCACT at -151 (score 4.8)
  astC (Patl_0651): Succinylornithine transaminase (EC 2.6.1.81)
  astA (Patl_0650): Arginine N-succinyltransferase (EC 2.3.1.109)
  astD (Patl_0649): Succinylglutamic semialdehyde dehydrogenase (EC 1.2.1.71)
Operon gltB-gltD
  Site: TTAGTATAAATATTCGAT at -186 (score 4.7)
  gltB (Patl_3748): Glutamate synthase [NADPH] large chain (EC 1.4.1.13)
  gltD (Patl_3749): Glutamate synthase [NADPH] small chain (EC 1.4.1.13)

Regulon: ArgR regulon
Biological process: Arginine biosynthesis; Arginine degradation
Effector: Arginine
Regulator family: ArgR
Regulator locus tag: Patl_0538
Regulog: ArgR - Alteromonadales
